Relations of Homo sapiens PSG2 in Comparative Toxicogenomics Database, through Pathway Commons

PSG2 is affected by Arsenic [PMID 32525701]; aflatoxin B1 [PMID 27153756]; benzo[a]pyrene [PMID 27901495]; beta-naphthoflavone [PMID 32858204]; chromium atom [PMID 21437242]; cyclosporin A [PMID 27989131]; methylarsonous acid [PMID 23487506]; potassium chromate [PMID 22714537].